NFKB signaling pathways
Colorectal cancer and NF-κB signaling pathway. Parichehr Hassanzadeh. Gastroenterol Hepatol Bed Bench. 2011 Summer;4(3):127-132. PMC4017424, F1

NF-κB signaling pathways

Text mining of the figure suggests these Homo sapiens genes: TNF, FADD, TRA, 100187907
